CNOT9 (Homo sapiens): relations recorded in Comparative Toxicogenomics Database
Gene-to-gene relations here were derived automatically, often by joining two papers through a shared chemical. They need not mean that one gene acts on the other.

CNOT9 has its state changed by ABCC1 [PMID 12018890, 23052202, 26598702]; AQP7 [PMID 11972053, 32406909]; AQP9 [PMID 11972053, 15336539, 16968895, 19100828, 19341753, 23563754 and 3 more]; AS3MT [PMID 28537708, 32406909]; CSF3 [PMID 22940758, 26598702]; CTSL [PMID 23968587, 32406909]; GSTO1 [PMID 16930657, 32406909]; PNP [PMID 12928150, 19248796, 32406909]; SLC2A1 [PMID 17064664, 26598702]; SLCO1B1 [PMID 16479312, 32406909].
CNOT9 is affected by 1-chloro-2,4-dinitrobenzene; 2,3,7,8-tetrachlorodibenzodioxine [PMID 21570461, 22574217]; Arsenic [PMID 25304211]; Arsenic Trioxide [PMID 25419056, 26598702]; CGP 52608 [PMID 28238834]; aflatoxin B1 [PMID 27153756]; amosite asbestos [PMID 29626692]; arsenite(3-) [PMID 32406909]; atrazine [PMID 22378314]; bisphenol A [PMID 28505145, 29275510, 31601247, 33221593]; copper(II) sulfate [PMID 19549813]; cyclosporin A [PMID 20106945]; doxorubicin [PMID 29803840]; ethyl methanesulfonate [PMID 23649840]; ivermectin [PMID 32959892]; methyl methanesulfonate [PMID 23649840]; nickel atom [PMID 24768652, 25583101]; ozone [PMID 35430440]; quercetin [PMID 15309432]; sodium arsenite [PMID 29319823, 29361514, 34032870]; thimerosal [PMID 27188386]; trichostatin A [PMID 28542535]; valproic acid [PMID 17292431, 25979313]; vorinostat [PMID 27188386].
CNOT9 is in a complex with G3BP1; RORA.